penicillin breakdown in Escherichia coli LF82
Subsystem of iLF82_1304, a genome-scale metabolic model of Escherichia coli LF82. It holds 2 reactions and 4 genes.

- Penicillin G [extracellular space] <=> Penicillin G [periplasm]. Penicillin transport via outer membrane porin, encoded by phoE [LF82_1658] or ompF [LF82_1561] or ompN [LF82_1563] or ompC [LF82_1560].
- 6 Aminopenicillanic acid [extracellular space] <=> 6 Aminopenicillanic acid [periplasm]. 6 aminopenicillanic acid transport via outer membrane porin, encoded by phoE [LF82_1658] or ompF [LF82_1561] or ompN [LF82_1563] or ompC [LF82_1560].

Genes: phoE, ompF, ompN, ompC